Proposed mechanism of the HOG pathway in fungal pathogens
Master and Commander in Fungal Pathogens: the Two-Component System and the HOG Signaling Pathway . Yong-Sun Bahn. Eukaryot Cell. 2008 Dec;7(12):2017-2036. PMC2593196, F4

Proposed mechanism of the HOG pathway in fungal pathogens. The upper panel describes the C. albicans HOG pathway, and the lower panel illustrates the C. neoformans HOG pathway. In each panel, the left side shows unstressed conditions while the right side illustrates stressed conditions. temp., temperature; MG, methylglyoxal.

Automatic matches of the figure's words to Homo sapiens gene names (unchecked): CHEK1, BUB1B, MAPKAP1
